*Pyruvate metabolism in an unnamed organism
Subsystem of  (BioModels MODEL2408040003), a genome-scale metabolic model of an unnamed organism. It holds 4 reactions and 4 genes.

- Coenzyme_A + ATP + Propionate => AMP + Diphosphate + Propanoyl_CoA in the mitochondria. acetyl-CoA synthase (propionate) (EC 6.2.1.1), encoded by LdBPK_230580 and LdBPK_230880.
- ATP + Coenzyme_A + Acetate => AMP + Diphosphate + Acetyl_CoA in the cytosol. acetyl-CoA synthetase (EC 6.2.1.1), encoded by LdBPK_230580 and LdBPK_230880.
- Nicotinamide adenine dinucleotide + L_Malate => Nicotinamide adenine dinucleotide reduced + CO2 + Pyruvate in the cytosol. malic enzyme (NAD) (EC 1.1.1.38), encoded by LdBPK_240790.
- ATP + Phosphate + Pyruvate => H + AMP + Diphosphate + Phosphoenolpyruvate in the glycosome. pyruvate phosphate dikinase, glycosome (EC 2.7.9.2), encoded by LdBPK_111000.